sinapate ester biosynthesis

Organisms with evidence: Arabidopsis thaliana, Brassica napus, Raphanus sativus
Source: PlantCyc 17.0

Steps:
1. 1-O-sinapoyl-β-D-glucose + choline => O-sinapoylcholine + D-glucopyranose (EC 2.3.1.91; 2.3.1.91-RXN)
   enzyme: sinapoylglucose:choline-O-sinapoyltransferase [Arabidopsis thaliana], encoded by AT5G09640
   enzyme: sinapoylglucose:choline O-sinapoyltransferase [Brassica napus], gene not recorded; inhibited by Hg2+, phenylmethanesulfonyl fluoride, 4-vinylpyridine, Cu2+
   enzyme: sinapoylglucose:choline O-sinapoyltransferase [Raphanus sativus], gene not recorded
   enzyme: sinapoylglucose:choline O-sinapoyltransferase [Brassica napus], encoded by BnSCT
   follows step 3
2. H2O + O-sinapoylcholine => H+ + choline + sinapate (EC 3.1.1.49; SINAPINE-ESTERASE-RXN)
   enzyme: sinapine esterase [Raphanus sativus], gene not recorded; activated by acetylcholine; inhibited by choline
3. UDP-α-D-glucose + sinapate => 1-O-sinapoyl-β-D-glucose + UDP (EC 2.4.1.120; SINAPATE-1-GLUCOSYLTRANSFERASE-RXN)
   enzyme: sinapate-1-glucosyltransferase [Brassica napus], encoded by SGT1
   enzyme: sinapate-1-glucosyltransferase [Arabidopsis thaliana], encoded by SGT1 (AT3G21560); evidence: PMID 11144274, 11187886, 11042211, 11042215, 12721858. Note: The sinapate-1-glucosyltransferase from Arabidopsis thaliana was first identified by homology to a similar enzyme found in Brassica napus. When it was cloned and expressed in E. coli, the enzyme showed a high preference for sinapate. In an independent study, the same enzyme was obtained through screening GenBank with the UDP-glucosyltransferase (UGT) signature motif, resulting in the identification of 36 putative glucosyltransgerases. The proteins were recombinantly expressed in E. coli and tested for substrate specificity. Out of 36 recombinant proteins only 3 expressed activities toward cinnamic acids and among them only UGT84A2 was specific for the formation of the sinapate-1-O-glucose ester. Arabidopsis has a large multigene family of putative UGT sequences which have been phylogenetically analysed and arranged into 12 groups. All the genes expressing sinapate-1-glucosyltransferase activity are ranked within one group (L), supporting this classification as a predictive framework for putative catalytic activities. Glucosylation is believed to be involved in the detoxification mechanism of plants. It has been demonstrated that UGT84A2 can also glucosylate xenobiotic compounds like TCP (2,4,5-trichlorophenol). However, whereas the presence of sinapic acid strongly inhibited the TCP glucosylation the sinapate ester formation was not affected by the presence of TCP. That indicates that priority is given to the native substrate and no competition for the sinapic acid ester biosynthesis occurs with xenobiotic substrates for this enzyme in vivo.
   enzyme: sinapate-1-glucosyltransferase [Brassica napus], gene not recorded; inhibited by p-hydroxymercuribenzoate
   enzyme: sinapate-1-glucosyltransferase [Raphanus sativus], gene not recorded; inhibited by p-chloromercuribenzoate
4. 2 1-O-sinapoyl-β-D-glucose => 1,2-di-O-sinapoyl-β-D-glucose + D-glucopyranose (EC 2.3.1.103; 2.3.1.103-RXN)
   enzyme: sinapoylglucose:sinapoylglucose O-sinapoyltransferase [Raphanus sativus], gene not recorded; inhibited by 2-sulfanylethan-1-ol, L-dithiothreitol
5. 1-O-sinapoyl-β-D-glucose + (S)-malate => sinapoyl-(S)-malate + D-glucopyranose (EC 2.3.1.92; 2.3.1.92-RXN)
   enzyme: sinapoylglucose:malate O-sinapoyltransferase [Raphanus sativus], gene not recorded
   enzyme: sinapoylglucose:malate sinapoyltransferase [Arabidopsis thaliana], encoded by AT2G22990
   follows step 3

Genes (4): AT5G09640, BnSCT, SGT1, AT2G22990

Identifier: PWY-3301
Pathway class: Cinnamate Biosynthesis
Expected taxonomic range: Brassicaceae
References: PMID 8972602, 11080303, 8382030, 15053762, 9880351, 11080161, 0009618461

Summary:
General information: Sinapoylesters (sinapoylmalate, sinapoylcholine) have been found predominantly in the Brassicaceae family, where those esters are among the major soluble phenylpropanoid metabolites to be accumulated [PMID 8972602]. While the function of sinapoylcholine as such is not yet elucidated, sinapoylmalate has been found to act as an UV-B protectant in vegetative plant tissues [PMID 11080303]. It has been established that each of the sinapoyl esters are produced and utilized at different times in the course of the plant's development. During the germination of the seeds the formation of sinapoylglucose and sinapoylcholine prevails, which is reflected by the fact that most crucifer seeds are especially rich of sinapoylcholine (sinapine) [PMID 8382030]. The sinapine esterase hydrolyzes sinapine producing sinapate and choline which has been proposed to be needed for the biosynthesis of phosphatidylcholine (choline biosynthesis III) in the growing seedlings. In this development stage the seedlings use the released sinapate to produce sinapoylmalate via the intermediate sinapoylglucose [PMID 8972602] to increase UV-B tolerance. Sinapoylmalate is not produced under light limiting conditions, implicating that a light factor may be required for the final assembly of the compound [PMID 9880351]. This finding fits in the role and timed appearance of sinapoylmalate. Indeed, dark-grown seedlings contain considerably less sinapoylmalate and accumulate another sinapate ester, 1,2-disinapoylglucose instead. This has been discussed as a 'disproportionation' reaction to channel 1-sinapoylglucose towards diverse metabolic products in response to developmental circumstances. It has been shown that the biosynthesis and deposition of sinapate esters takes place in the vacuole, whereas the energy rich compound sinapoylglucose is probably formed in the cytosol. Sinapoylmalate has also been found to be accumulated in the adaxial surface of the leaves, suggesting the possibility of a transportation step between biosynthesis and accumulation of sinapate esters [PMID 9880351]. Special information: The sinapate ester pathway is governed by five enzymes, which appear to be transcriptional regulated in response to seed and seedling development. It has been proposed that the transcriptional control of the glucosyltransferase and sinapoyltransferases link sinapate to the sinapate ester pathway in a coordinated manner [PMID 15053762]. However, how the sinapate ester pathway is actually regulated is still a matter of debate. Based on results with a mutant line of Arabidopsis thaliana with enhanced expression of the gene encoding cinnamate 4-hydroxylase (C4H) coinciding with a increased production of sinapate esters, the C4H was proposed to be the rate-limiting step of this pathway [PMID 11080161]. This enzyme catalyzes the first step in the phenylpropanoid acid biosynthetic sequence leading to sinapic acid, the direct precursor for the sinapate esters. This sequence is also involved in the biosynthesis of syringyl lignin, where the ferulate-5-hydroxylase (F5H) catalyzing the final step to sinapate, is considered as a rate-limiting step [PMID 0009618461]. Consequently, this enzyme was proposed to be regulatory for the sinapate ester biosynthesis as well. However, Ruegger and coworkers [PMID 9880351] could demonstrate that, while F5H is regulatory involved in the making of syringyl lignin its role in sinapate ester biosynthesis is different. The results of this work point out either a more upstream transcriptional regulation excluding the phenylpropanoid acid pathway or a regulation which may be posttranscriptional in nature. Sinapoylesters are considered as antinutritive compounds, contributing to bitter taste, forming complexes with proteins during oil refining, and overall diminishing the value of seeds for human purposes. Special attention within this area is given to the prime model plant Arabidopsis thaliana, where the pathway has already been investigated on the molecular level [PMID 15053762].
